(E)-feruloyl-CoA + H2O = (E)-ferulate + CoA + H(+)
Rhea reaction RHEA:46224

Left side:
- (E)-feruloyl-CoA [trans-feruloyl-CoA(4−)]: CHEBI:87305; formula C31H40N7O19P3S, charge -4; SMILES COc1cc(/C=C/C(=O)SCCNC(=O)CCNC(=O)[C@H](O)C(C)(C)COP(=O)([O-])OP(=O)([O-])OC[C@H]2O[C@@H](n3cnc4c(N)ncnc43)[C@H](O)[C@@H]2OP(=O)([O-])[O-])ccc1O
- H2O [water]: CHEBI:15377; formula H2O, charge 0; SMILES O
Right side:
- (E)-ferulate [trans-ferulate]: CHEBI:29749; formula C10H9O4, charge -1; SMILES COc1cc(/C=C/C(=O)[O-])ccc1O
- CoA [coenzyme A(4−)]: CHEBI:57287; formula C21H32N7O16P3S, charge -4; SMILES CC(C)(COP(=O)([O-])OP(=O)([O-])OC[C@H]1O[C@@H](n2cnc3c(N)ncnc32)[C@H](O)[C@@H]1OP(=O)([O-])[O-])[C@@H](O)C(=O)NCCC(=O)NCCS
- H(+) [hydron]: CHEBI:15378; formula H, charge 1; SMILES [H+]
Reaction SMILES (left to right): COC1=C(O)C=CC(/C=C/C(=O)SCCNC(=O)CCNC(=O)[C@H](O)C(C)(C)COP(=O)([O-])OP(=O)([O-])OC[C@H]2O[C@@H](N3C=NC4=C3N=CN=C4N)[C@H](O)[C@@H]2OP(=O)([O-])[O-])=C1.[H]O[H]>>COC1=C(O)C=CC(/C=C/C(=O)[O-])=C1.CC(C)(COP(=O)([O-])OP(=O)([O-])OC[C@H]1O[C@@H](N2C=NC3=C2N=CN=C3N)[C@H](O)[C@@H]1OP(=O)([O-])[O-])[C@@H](O)C(=O)NCCC(=O)NCCS.[H+]
Status: approved, chemically balanced.
Gene Ontology function: GO:0016289 acyl-CoA hydrolase activity
Specific form of: an acyl-CoA + H2O = a carboxylate + CoA + H(+) (RHEA:70423)

Literature: PMID:23510578
